Organism: Mus musculus
Source: miRTarBase
Content: experimentally tested microRNA to target interactions; genes are those of the organism named

Weak evidence from HITS-CLIP聽, PMID 24038734 (1):
- Dhodh (dihydroorotate dehydrogenase)

microRNA: hsa-miR-616-5p
